MNXR207287: reaction in the MetaNetX namespace

Reaction: hydrogencarbonate [side 1] + prostaglandin F2alpha [side 2] + S-Glutathionyl-Ethacrynic-Acid [side 1] = hydrogencarbonate [side 2] + prostaglandin F2alpha [side 1] + S-Glutathionyl-Ethacrynic-Acid [side 2]
Mass and charge balanced. Transport between compartments.
Compounds:
- hydrogencarbonate (MNXM1094693; chebi:17544), CHO3, charge -1, SMILES [H]OC(=O)[O-]
- prostaglandin F2alpha (MNXM1364070; chebi:57404), C20H33O5, charge -1, SMILES CCCCC[C@H](O)/C=C/[C@@H]1[C@@H](C/C=C\CCCC(=O)[O-])[C@@H](O)C[C@H]1O
- S-Glutathionyl-Ethacrynic-Acid (MNXM1372797; vmhM:HC02201), C23H25Cl2N3O9S, charge -1, SMILES C=C(CC)C(=O)C1=C(Cl)C(Cl)=C(OCC(=O)SC[C@H](N=C([O-])CCC(N)C([O])=O)C(O)=NCC(=O)O)C=C1

The same reaction in each source database:
- VMH r2295: Bicarbonate [cytosol] + prostaglandin F2alpha(1-) [extracellular] + S-Glutathionyl-Ethacrynic-Acid [cytosol] => Bicarbonate [extracellular] + prostaglandin F2alpha(1-) [cytosol] + S-Glutathionyl-Ethacrynic-Acid [extracellular]
